N-hexadecanoylsphinganine + a 1,2-diacyl-sn-glycero-3-phosphoethanolamine = N-hexadecanoyl-sphinganine-1-phosphoethanolamine + a 1,2-diacyl-sn-glycerol
Rhea reaction RHEA:42128

Participants:
- N-hexadecanoylsphinganine: CHEBI:67042; formula C34H69NO3, charge 0; SMILES CCCCCCCCCCCCCCCC(=O)N[C@@H](CO)[C@H](O)CCCCCCCCCCCCCCC
- a 1,2-diacyl-sn-glycero-3-phosphoethanolamine [1,2-diacyl-sn-glycero-3-phosphoethanolamine zwitterion]: CHEBI:64612; formula C7H12NO8PR2, charge 0; SMILES [1*]C(=O)OC[C@H](COP(=O)([O-])OCC[NH3+])OC([2*])=O
- N-hexadecanoyl-sphinganine-1-phosphoethanolamine [N-hexadecanoylsphinganine-1-phosphoethanolamine zwitterion]: CHEBI:78654; formula C36H75N2O6P, charge 0; SMILES CCCCCCCCCCCCCCCC(=O)N[C@@H](COP(=O)([O-])OCC[NH3+])[C@H](O)CCCCCCCCCCCCCCC
- a 1,2-diacyl-sn-glycerol [1,2-diacyl-sn-glycerol]: CHEBI:17815; formula C5H6O5R2, charge 0; SMILES [1*]C(=O)OC[C@H](CO)OC([2*])=O
Reaction SMILES (left to right): CCCCCCCCCCCCCCCC(=O)N[C@@H](CO)[C@H](O)CCCCCCCCCCCCCCC.[1*]C(=O)OC[C@H](COP(=O)([O-])OCC[NH3+])OC([2*])=O>>CCCCCCCCCCCCCCCC(=O)N[C@@H](COP(=O)([O-])OCC[NH3+])[C@H](O)CCCCCCCCCCCCCCC.[1*]C(=O)OC[C@H](CO)OC([2*])=O
Status: approved, chemically balanced.
Cross-references: Reactome R-HSA-8959462.4
Specific form of: an N-acylsphinganine + a 1,2-diacyl-sn-glycero-3-phosphoethanolamine = an N-acylsphinganine-1-phosphoethanolamine + a 1,2-diacyl-sn-glycerol (RHEA:42136)

Enzymes curated in Swiss-Prot (7 proteins, 5 organisms):
- Drosophila melanogaster (Fruit fly): SMSr, Ceramide phosphoethanolamine synthase (Q9VS60; physiological direction left-to-right; experimental; PMID:19506037)
- Homo sapiens (Human): SGMS2, Phosphatidylcholine:ceramide cholinephosphotransferase 2 (Q8NHU3; physiological direction left-to-right; experimental; PMID:19454763); SAMD8, Sphingomyelin synthase-related protein 1 (Q96LT4; physiological direction left-to-right; experimental; PMID:19506037)
- Macaca fascicularis (Crab-eating macaque) (Cynomolgus monkey): SGMS2, Phosphatidylcholine:ceramide cholinephosphotransferase 2 (Q4R763; physiological direction left-to-right; by similarity)
- Mus musculus (Mouse): Sgms2, Phosphatidylcholine:ceramide cholinephosphotransferase 2 (Q9D4B1; physiological direction left-to-right; by similarity); Samd8, Sphingomyelin synthase-related protein 1 (Q9DA37; physiological direction left-to-right; by similarity)
- Rattus norvegicus (Rat): Sgms2, Phosphatidylcholine:ceramide cholinephosphotransferase 2 (Q4JM44; physiological direction left-to-right; by similarity)

Literature: PMID:19454763
